Type: synthetic organic

Targets:
- Sodium-dependent vitamin C transporter 1 [SLC23A1] (binding, non-selective; human; PMID 11895172)
- Sodium-dependent vitamin C transporter 2 [SLC23A2] (non-selective; human)

Ligand: [14C]ascorbic acid